Pathway figure: TNFA as ligand and receptor-mediated signaling pathway
Paper: TNF-α in traumatic brain injury: a bidirectional effect in regulating neuroimmune and inflammatory responses. Meng Zhang, et al. Cell Mol Life Sci. 2025 Dec;82(1). PMC12575898, F2

Caption: TNF-α as ligand and receptor-mediated signaling pathway. As a ligand, DC-NK cell crosstalk mediates enhanced NK cell proliferation and cytotoxic activity [30]. As a receptor, in human microvascular endothelial cells (HMEC), reverse signaling by TNF-α downregulated the proliferative potential of CD4 T cells but enhanced the cytotoxic response of CD8 T cells [31]
